Equation: a (2R)-2-hydroxycarboxylate + a quinone = a 2-oxocarboxylate + a quinol
Participants:
- a (2R)-2-hydroxycarboxylate [(2R)-2-hydroxy monocarboxylic acid anion]: CHEBI:58314; formula C2H2O3R, charge -1; SMILES [1*][C@@H](O)C(=O)[O-]
- a quinone [1,4-benzoquinones]: CHEBI:132124; formula C6O2R4, charge 0; SMILES [1*]C1=C([2*])C(=O)C([3*])=C([4*])C1=O
- a 2-oxocarboxylate [2-oxo monocarboxylic acid anion]: CHEBI:35179; formula C2O3R, charge -1; SMILES [1*]C(=O)C(=O)[O-]
- a quinol [hydroquinones]: CHEBI:24646; formula C6H2O2R4, charge 0; SMILES [1*]c1c([2*])c(O)c([3*])c([4*])c1O
Reaction SMILES (left to right): [1*][C@@H](O)C(=O)[O-].[1*]C1=C([2*])C(=O)C([3*])=C([4*])C1=O>>[1*]C(=O)C(=O)[O-].[1*]C1=C(O)C([4*])=C([3*])C(O)=C1[2*]
Status: approved, chemically balanced.
Specific form of: a (2R)-2-hydroxycarboxylate + A = a 2-oxocarboxylate + AH2 (RHEA:23664)
General form of 1 reaction(s):
- (R)-lactate + a quinone = a quinol + pyruvate (RHEA:51468)

Literature: PMID:236454, PMID:5359443, PMID:13922962, PMID:13839714

Enzyme classification: EC 1.1.5.10, D-2-hydroxyacid dehydrogenase (quinone)
Gene Ontology function: GO:1990464 (2R)-hydroxyacid dehydrogenase (quinone) activity
Cross-references: MetaCyc RXN-14931; KEGG R10625
Rhea entry RHEA:11272.
